Transport systems of one family in the Transporter Classification Database (P-P-bond-hydrolysis-driven transporters).

The mitochondrial i-AAA protease complex involved in inner membrane insertion and turnover. It consists of Yta10, Yta11 and Yta12 (Lee et al. 2017).
  Example: Protease complex of Saccharomyces cerevisiae Yta10, Afg3 of 761 aas with 2 TMSs Yta11, Yme1, Osd1, of 747 aas and 2 TMSs Yta12, RCA1, of 825 aas
  Proteins: YME1 (P32795) - Mitochondrial inner membrane i-AAA protease supercomplex subunit YME1 - Saccharomyces cerevisiae (strain ATCC 204508 / S288c) (Baker's yeast); AFG3 (P39925) - Mitochondrial inner membrane m-AAA protease component YTA10 - Saccharomyces cerevisiae (strain ATCC 204508 / S288c) (Baker's yeast) - 2 TMS - Mitochondrion inner membrane / Multi-pass membrane protein; YTA12 (P40341) - Mitochondrial inner membrane m-AAA protease component YTA12 - Saccharomyces cerevisiae (strain ATCC 204508 / S288c) (Baker's yeast) - 2 TMS - Mitochondrion membrane / Multi-pass membrane protein
  Structures: 2MV3

Mitochondrial AAA protease complex of two enzymes, Yta10/12 (Afg3-like or Spg-7) and Yta11 (Ymel-1). It is a mitochondrial ATP-dependent metalloprotease complex mediating degradation of non-assembled mitochondrial inner membrane proteins and necessary for the assembly of the mitochondrial respiratory chain and ATPase complexes. It functions both in post-translational assembly and in the turnover of mistranslated or misfolded polypeptides (Nargund et al. 2012, Pellegrino et al. 2014, Nargund et al. 2015).
  Example: Protease complex of Caenorhabditis elegans Spg-7 (Ata10/12), 782 aas and 2 TMSs Yme1 (Ata11; Ymel-1), 723 aas and 1 TMS
  Substrates: protein
  Proteins: spg-7 (Q9N3T5) - AFG3-like protein spg-7 - Caenorhabditis elegans - 3 TMS - Mitochondrion inner membrane / Multi-pass membrane protein; ymel-1 (P54813) - ATP-dependent zinc metalloprotease YME1 homolog - Caenorhabditis elegans - 1 TMS - Mitochondrion inner membrane

Uncharacterized protein of 960 aas and 6 - 9 TMSs in a 2 + 4 + 3 TMS arrangement. The last 3 peaks of hydrophobicity are small and may not be TMSs. The large hydrophiic C-terminal domain is homologous to the proteases of this family. The first six strongly hydrophobic TMSs are not part of this protease domain. This region is homologous to a part (residues 2220 - 2380) of the Orf1a polyprotein (YP_009725295) of the SARS coronavirus.
  Example: UP of Candidatus Spechtbacteria bacterium
  Protein: OGZ58434.1 - hypothetical protein A2827_01855 - Candidatus Spechtbacteria bacterium RIFCSPHIGHO2_01_FULL_43_30 - 9 TMS

FtsH zinc metaloprotease of 634 aas and 2 TMSs. 3-d structures have been determined (Uthoff and Baumann 2018). The active FtsH is a dodecamer, which consists of two FtsH hexamers. A tilted conformation of the cytosolic domain in the FtsH dodecamer, visualized by negative stain TEM suggests a lateral substrate entrance between the membrane and cytosolic domains. Such a substrate path was resolved in the cryo-EM structure of the FtsH hexamer (Carvalho et al. 2020).
  Example: FtsH of Aquifex aeolicus
  Protein: ftsH (O67077) - ATP-dependent zinc metalloprotease FtsH - Aquifex aeolicus (strain VF5) - 2 TMS - Cell inner membrane / Multi-pass membrane protein / Cytoplasmic side
  Structures: 2DI4, 4WW0, 4Z8X, 6GCN, 6GCO

ATP-dependent zinc metaloprotease, FtsH of 644 aas and 2 TMSs. Acts as a processive, ATP-dependent zinc metallopeptidase for both cytoplasmic and membrane proteins. It plays a role in the quality control of integral membrane proteins and degrades a few membrane proteins that have not been assembled into complexes such as SecY, F0 ATPase subunit a and YccA. It also degrades cytoplasmic proteins, sigma-32, LpxC, KdtA and the phage lambda cII protein among others. Membrane proteins are digested in a processive manner starting at either the N- or C-terminus; recognition requires a cytoplasmic tail of about 20 residues with no apparent sequence requirements. It presumably dislocates membrane-spanning and periplasmic segments of the protein into the cytoplasm to degrade them, in a process that probably requires ATP (Bittner et al. 2017).
  Example: FtsH of E. coli
  Protein: ftsH (P0AAI3) - ATP-dependent zinc metalloprotease FtsH - Escherichia coli (strain K12) - 2 TMS - Cell inner membrane / Multi-pass membrane protein
  Structures: 1LV7, 4V0B

FtsH cell division protease of 637 aas and 2 N-terminal TMSs.
  Example: FtsH of Candidatus Peribacter riflensis
  Protein: ALM13868 - ALM13868.1 cell division protease FtsH - Candidatus Peribacter riflensis - 2 TMS

ATP-dependent zinc metalloprotease, FtsH, of 610 aas and 2 TMSs. It acts as a processive, ATP-dependent zinc metallopeptidase for both cytoplasmic and membrane proteins, and it plays a role in the quality control of integral membrane proteins.The cryo-EM structure in a fully ADP-bound symmetric state has been solved (Liu et al. 2022). Comparisons of the ADP-state structure with its apo-state and a substrate-engaged yeast YME1 structure show conformational changes in the ATPase domains, rather than the protease domains. A reconstruction of the full-length TmFtsH provides structural insights for the dynamic transmembrane and the periplasmic domains. The structural analyses expand the understanding of conformational switches between different nucleotide states in ATP hydrolysis by FtsH (Liu et al. 2022).
  Example: FtsH of Thermotoga maritima
  Substrates: protein
  Protein: ftsH (Q9WZ49) - ATP-dependent zinc metalloprotease FtsH - Thermotoga maritima (strain ATCC 43589 / DSM 3109 / JCM 10099 / NBRC 100826 / MSB8) - 2 TMS - Cell inner membrane / Multi-pass membrane protein / Cytoplasmic side

ATP-dependent zinc metalloprotease, FtsH, of 639 aas and 2 TMSs (N-terminal at residues 30 and 130. The structure of this ATP-dependent metalloprotease in its functionally relevant hexameric form has been determined (Brangulis et al. 2023). ATP-dependent FtsH proteases are conserved in bacteria, mitochondria, and chloroplasts, where they play essential roles in the degradation of misfolded/unneeded membrane and cytosolic proteins. It is crucial for mouse and tick infectivity and in vitro growth of the Lyme disease-causing agent Borrelia burgdorferi. It is functionally active, possessing both protease and ATPase activities (Brangulis et al. 2023).
  Example: FtsH of Borrelia burgdorferi
  Protein: ftsH (B7J0N5) - ATP-dependent zinc metalloprotease FtsH - Borreliella burgdorferi (strain ZS7) (Borrelia burgdorferi) - 2 TMS - Cell inner membrane / Multi-pass membrane protein / Cytoplasmic side

Together, these records describe The Mitochondrial Inner Membrane i-AAA Protease Complex (MIMP) Family (TC 3.A.29).